plaunotol biosynthesis

Organisms with evidence: Croton sublyratus, Croton, Croton stellatopilosus
Source: PlantCyc 17.0

Steps:
1. (2E,6E)-farnesyl pyrophosphate + 3-methylbut-3-en-1-yl pyrophosphate => geranylgeranyl pyrophosphate + pyrophosphate (EC 2.5.1.29; FARNESYLTRANSTRANSFERASE-RXN)
   enzyme: geranylgeranyl pyrophosphate synthase [Capsicum annuum], encoded by GGPS1-C; located in plastid; evidence: PMID 1303794, 7888631. Note: The enzyme was isolated by affinity chromatography and purified to homogeneity from Capsicum chromoplasts. It is a homodimeric enzyme. In chromoplasts, this protein behaves as an integral component of the phytoene synthase complex involved in superpathway of carotenoid biosynthesis in plants. The enzyme is devoid of isopentenyl pyrophosphate isomerase activity.
   enzyme: farnesyltranstransferase [Arabidopsis thaliana], encoded by AT3G29430, AT3G32040
   enzyme: geranylgeranyl pyrophosphate synthase [Arabidopsis thaliana], encoded by GGPS4 (AT2G18640); evidence: PMID 10759500. Note: The Arabidopsis thaliana gene GGPS4 when expressed in recombinant E.coli was shown to encode for a protein catalyzing the condensation of farnesyl pyrophosphate (FPP) and isopentenyl pyrophosphate (IPP) to produce geranylgeranyl diphosphate (GGPP). In planta, this geranylgeranyl pyrophosphate synthase was shown to be localized in the endoplasmic reticulum of epidermal cells and leaf guard cells, most likely in its membrane.
   enzyme: geranylgeranyl pyrophosphate synthase [Arabidopsis thaliana], encoded by GGPS1 (AT4G36810); evidence: PMID 10759500, 8016276. Note: The Arabidopsis thaliana gene GGPS1 when expressed in recombinant E.coli was shown to encode for a protein catalyzing the condensation of farnesyl pyrophosphate (FPP) and isopentenyl pyrophosphate (IPP) to produce geranylgeranyl diphosphate (GGPP). In planta, the protein was shown to be localized in the chloroplasts of epidermal cells and leaf guard cells, and in the etioplasts of roots.
   enzyme: geranylgeranyl pyrophosphate synthase [Croton sublyratus], encoded by GGPP; evidence: PMID 10923851, 11217109. Note: A cDNA clone was isolated from leaf tissues of Croton sublyratus and recombinantly expressed in E.coli. The expressed protein contained the highly conserved aspartate-rich motif (DDXX(XX)D). The N-terminal residues have the chloroplast targeting peptide sequence. The cDNA encoded an enzyme that catalyzed the condensation of (2E,6E)-farnesyl diphosphate and isopentenyl diphosphate to produce geranylgeranyl diphosphate (GGPP).
   enzyme: geranylgeranyl diphosphate synthase [Arabidopsis thaliana], encoded by SPS1 (AT1G78510); located in endoplasmic reticulum; evidence: PMID 12437513, 15653808, 15784989. Note: The Arabidopsis thaliana SPS1 gene was shown to encode a protein with polyprenyl diphosphate synthase activity [PMID 12437513, 15653808]. This was assessed both by phenotypical complementation of the Schizosaccharomyces pombe mutant strain Δdps1 and Δdls1 (note that the recombinant protein was a 45-aminoacid mitochondrial targeting signal from Ppt1, which is known to be located in the mitochondria) and the purification and assay of a recombinant form of the protein. In the latter experiment, it was shown that the enzyme can use FPP or GGPP as substrate and catalyzes the formation of a variety of polyprenyl diphosphate products ranging from C25 (geranylgeranyl pyrophosphate) to C45 (all-trans-nonaprenyl diphosphate) (SPP) but the majority is released as SPP especially when GGPP is used as the substrate. Further enzyme characterization demonstrated that GGPP is preferred as a substrate over FPP. Arabidopsis thaliana possesses two isozymes that catalyze the same reaction. SPS2 supplies the precursor of the plastoquinone side-chain, while SPS1 contributes to the biosynthesis of the ubiquinone side-chain.
   enzyme: geranylgeranyl pyrophosphate synthase [Arabidopsis thaliana], encoded by GGPS6 (AT1G49530); evidence: PMID 9349257, 10759500. Note: The Arabidopsis thaliana gene GGPS6 when expressed in recombinant E.coli was shown to encode for a protein catalyzing the condensation of farnesyl pyrophosphate (FPP) and isopentenyl pyrophosphate (IPP) to produce geranylgeranyl diphosphate (GGPP). In the same study, Arabidopsis GGPS6 was expressed in a strain of E.coli containing all the metabolic E. uredovora genes required for the biosynthesis of carotenoids from GGPP. This systems uses a visible screen (yellow color) to determine the expression of a protein with geranylgeranyl pyrophosphate synthase activity such as AtGGPS6. In planta, the protein was shown to be localized in the mitochondria of hypocotyl epidermal cells.
   enzyme: geranylgeranyl pyrophosphate synthase [Hevea brasiliensis], encoded by hbgg; evidence: PMID 12531482. Note: A cDNA of Hevea brasiliensis (hggp) was shown to encode for a protein with geranylgeranyl diphosphate synthase activity (GGPP synthase). The protein, expressed in E.coli and purified, has a broad pH profile with a wide optimum range around 8-9. The enzyme is inactive when assayed in metal-free buffer, and the activity is recovered upon addition of Mg2+ or Mn2+ to the reaction mixture (optima: 5 mM and 0.1 mM, respectively). The enzyme is predicted to be targeted to the chloroplast although this assertion has not been experimentally verified.
   enzyme: geranylgeranyl diphosphate synthase [Arabidopsis thaliana], encoded by SPS2 (AT1G17050); located in chloroplast; evidence: PMID 15653808, 12437513, 15784989. Note: The Arabidopsis thaliana SPS2 gene was shown to encode a protein with polyprenyl diphosphate synthase activity. This was assessed by phenotypical complementation of the Schizosaccharomyces pombe mutant strains Δdps1 and Δdls1 (note that the recombinant protein was a 45-aminoacid mitochondrial targeting signal from Ppt1, which is known to be located in the mitochondria) and the purification and assay of a recombinant form of the protein. Arabidopsis thaliana possesses two isozymes that catalyze the same reaction. SPS2 supplies the precursor of the plastoquinone side-chain, while SPS1 contributes to the biosynthesis of the ubiquinone side-chain. Characterization of the enzyme in vitro shows that SPS2 can use FPP or GGPP as substrates and catalyzes the formation of a variety of polyprenyl diphosphate products ranging from C25 (geranylgeranyl pyrophosphate) to C45 (all-trans-nonaprenyl diphosphate) (SPP) but the majority is released as SPP, especially when GGPP is used as the substrate. GGPP is the preferred substrate over FPP for SPS2 and SPS1
   enzyme: geranylgeranyl pyrophosphate synthase [Arabidopsis thaliana], encoded by GGPS3 (AT3G14550); evidence: PMID 10759500. Note: The Arabidopsis thaliana gene GGPS3 when expressed in recombinant E.coli was shown to encode for a protein catalyzing the condensation of farnesyl pyrophosphate (FPP) and isopentenyl pyrophosphate (IPP) to produce geranylgeranyl diphosphate (GGPP). In planta, this geranylgeranyl pyrophosphate synthase was shown to be translocated into pea chloroplasts; a result that was confirmed by the detection of the GFP-fused protein in the chloroplasts of epidermal cells and leaf guard cells, and in the etioplasts of roots.
   enzyme: geranylgeranyl pyrophosphate synthase [Arabidopsis thaliana], encoded by GGPS2 (AT2G23800); evidence: PMID 10759500, 9150607. Note: The Arabidopsis thaliana gene GGPS2 when expressed in recombinant E.coli was shown to encode for a protein catalyzing the condensation of farnesyl pyrophosphate (FPP) and isopentenyl pyrophosphate (IPP) to produce geranylgeranyl diphosphate (GGPP). In the same study, Arabidopsis GGPS2 was expressed in a strain of E.coli containing all the metabolic E. uredovora genes required for the biosynthesis of carotenoids from GGPP. This systems uses a visible screen (yellow color) to determine the expression of a protein with geranylgeranyl pyrophosphate synthase activity such as AtGGPS2. In planta, the protein was shown to be localized in the endoplasmic reticulum of epidermal cells and leaf guard cells, most likely in its membrane.
2. geranylgeranyl pyrophosphate + H2O => geranylgeraniol + pyrophosphate (EC 3.1.7.5; RXN-10627)
   enzyme: geranylgeranyl diphosphate diphosphatase [Croton stellatopilosus], gene not recorded (protein geranylgeranyl pyrophosphate diphosphatase II); inhibited by Zn2+, Co2+, Mn2+; evidence: PMID 16445953. Note: Geranylgeranyl diphosphate phosphatase catalyzes the dephosphorylation of all-trans-geranyl-geranyl diphosphate (GGPP) to form geranylgeraniol. The enzyme activity was detected in leaves of Croton stellatopilosus, a Thai medicinal plant containing plaunotol, a commercial anti-peptic acyclic diterpenoid. The activity was associated with the membrane, and the solubilized enzyme preparation was separated into two activity peaks, named PI and PII. Both isozymes were partially purified and characterized. geranylgeranyl diphosphate diphosphatase I is a tetramer of 232 kD while geranylgeranyl diphosphate diphosphatase II is a monomeric enzyme with a molecular mass of 30-34 kD. Both phosphatases utilized GGPP as the preferred substrate over farnesyl and geranyl diphosphates, both activities were Mg2+ independent, and both exhibited slightly acidic pH optima. It is still not known which of these enzymes is the actual enzyme involved in the pathway of plaunotol biosynthesis.
   enzyme: geranylgeranyl diphosphate diphosphatase [Croton stellatopilosus], gene not recorded (protein geranylgeranyl pyrophosphate diphosphatase I); evidence: PMID 16445953. Note: Geranylgeranyl diphosphate phosphatase catalyzes the dephosphorylation of all-trans-geranyl-geranyl diphosphate (GGPP) to form geranylgeraniol. The enzyme activity was detected in leaves of Croton stellatopilosus, a Thai medicinal plant containing plaunotol, a commercial anti-peptic acyclic diterpenoid. The activity was associated with the membrane, and the solubilized enzyme preparation was separated into two activity peaks, named PI and PII. Both fisozymes were partially purified and characterized. geranylgeranyl diphosphate diphosphatase I is a tetramer of 232 kD while geranylgeranyl diphosphate diphosphatase II is a monomeric enzyme with a molecular mass of 30-34 kD. Both phosphatases utilized GGPP as the preferred substrate over farnesyl and geranyl diphosphates, both activities were Mg2+ independent, and both exhibited slightly acidic pH optima. It is still not known which of these enzymes is the actual enzyme involved in the pathway of plaunotol biosynthesis.
3. geranylgeraniol + a reduced [NADPH-hemoprotein reductase] + dioxygen => plaunotol + an oxidized [NADPH-hemoprotein reductase] + H2O (EC 1.14.14.146; RXN-10626)
   enzyme: geranylgeraniol 18-hydroxylase [Croton sublyratus], gene not recorded. Note: The activity of geranylgeraniol 18-hydroxylase, a novel enzyme catalyzing the C-18 hydroxylation of geranylgeraniol to plaunotol, has been demonstrated in a cell-free extract prepared from Croton sublyratus leaves. This enzyme is is a cytochrome P450 involved in the final step of the biosynthetic pathway of plaunotol, an antipeptic ulcer constituent accumulated in this plant. The enzyme activity is enhanced by addition of NADPH. The pH optimum for the enzyme activity is 5.0.

Genes (12): GGPS1-C, AT3G29430, GGPS4, GGPS1, GGPP, SPS1, GGPS6, hbgg, AT3G32040, SPS2, GGPS3, GGPS2

Identifier: PWY-6691
Pathway class: Diterpenoid Biosynthesis
Expected taxonomic range: Viridiplantae
References: PMID 19782428, 16445953, 15855831, 18845620, 15746576, 17691055, 18805546, 18451506

Summary:
Plaunotol is the bioactive compound responsible for the medicinal properties found in Croton stellatopilosus, a Thai medicinal plant. plaunotol is an acyclic diterpene alcohol which is formed from four isoprenoid units. (2E,6E)-farnesyl diphosphate and isopentenyl diphosphate molecules are condensed by the enzyme Geranylgeranyl pyrophosphate synthase (GGPPS). This reaction results in the formation of the product geranylgeranyldiphosphate (GGPP) [PMID 19782428]. This is followed by a two step monodephosphorylation of GGPP to form geranylgeraniol [PMID 16445953]. The final step is catalyzed by GGOH 18-hydroxylase to form plaunotol. plaunotol shows broad spectrum inhibition of acute gastric and duodenal ulcers [PMID 15855831]. It also helps the healing of the chronic gastric ulcers by reducing the size of ulcers, reduced secretion of gastric juice, acid and pepsin, reviewed here [PMID 18845620]. It also significantly helps the regeneration of mucosa. Several papers report the positive effects of plaunotol on colon cancer [PMID 15746576], [PMID 17691055], [PMID 18805546]. The purification of plaunotol is a patented procedure, the elucidation of the biosynthesis of this compound is underway and the above pathway shows the last few steps. A few of the enzymes in the precursor methylerythritol phosphate pathway has also been isolated, cloned and characterized [PMID 18451506]. Expression studies on these enzymes have shown their localization to be leaf and twig specific and absent in roots. Some of the enzyme sequences show the presence of chloroplast targeting sequences [PMID 19782428].
